Curated chemical-gene interactions, Comparative Toxicogenomics Database
Organism: Cyprinus carpio

The compound results in increased expression of mRNA:
- C3, CXCL8, IL10, IL11, IL12A, IL1B, IL6, RELA (PMID 29705641)

The compound results in increased expression of protein:
- C3, NOS2 (PMID 29705641)

The compound results in decreased activity of protein:
- CAT (PMID 29705641)

Effects on cell and tissue processes:
- the compound results in decreased cell redox homeostasis, in Liver (PMID 29705641)
- [the compound results in decreased cell redox homeostasis] which results in decreased abundance of Antioxidants, in Liver (PMID 29705641)
- the compound results in increased lipid oxidation, in Liver (PMID 29705641)
- [the compound results in increased lipid oxidation] which results in increased abundance of Malondialdehyde, in Liver (PMID 29705641)
- the compound results in increased positive regulation of nitric oxide biosynthetic process, in Liver (PMID 29705641)
- the compound results in increased positive regulation of reactive oxygen species biosynthetic process, in Liver (PMID 29705641)

Compound: 4,4'-bisphenol F (MeSH C008745)
